S-adenosyl-L-methionine biosynthesis in Solanum tuberosum (Potato)

Class: Amino-acid biosynthesis

Sub-pathway: S-adenosyl-L-methionine from L-methionine
Step 1 of 1: S-adenosylmethionine synthase 1, gene METK1, UniProt Q307Y9, EC 2.5.1.6
  L-methionine + ATP + H2O = S-adenosyl-L-methionine + phosphate + diphosphate [RHEA:21080]
  Cofactors: Mn(2+), Mg(2+), Co(2+), K(+)
  Location: Cytoplasm
  Evidence for the pathway: by similarity
Step 1 of 1: S-adenosylmethionine synthase 2, gene METK2, UniProt Q38JH8, EC 2.5.1.6
  L-methionine + ATP + H2O = S-adenosyl-L-methionine + phosphate + diphosphate [RHEA:21080]
  Cofactors: Mn(2+), Mg(2+), Co(2+), K(+)
  Location: Cytoplasm
  Function: Catalyzes the formation of S-adenosylmethionine from methionine and ATP. The reaction comprises two steps that are both catalyzed by the same enzyme: formation of S-adenosylmethionine (AdoMet) and triphosphate, and subsequent hydrolysis of the triphosphate.
  Evidence for the pathway: by similarity
